Pathway figure: Rca1-dependent regulation of C
Paper: Identification and Functional Characterization of Rca1, a Transcription Factor Involved in both Antifungal Susceptibility and Host Response in Candida albicans. Patrick Vandeputte, et al. Eukaryot Cell. 2012 Jul;11(7):916-931. PMC3416494, F9
Automatic matches of the figure's words to Homo sapiens gene names (unchecked): PRKACB, PRKAR1A, PRKAR2A, PRKACG, RCN1, PRKAR1B, PRKACA, RNF139, PRKAR2B

Caption: Model of Rca1-dependent regulation of C. albicans hyphal development and antifungal response. In air, where ppCO2 is low (A), Rca1 is active and induces the expression of NCE103 (carbonic anhydrase). Nce103 converts CO2 into bicarbonate ions, which, in turn, participate in bicarbonate homeostasis and metabolism. However, HCO3−synthesis is not sufficient to induce an activation of the cAMP/PKA/Efg1 signaling pathway (absence of activation is represented by dotted lines). Therefore, Efg1-dependent hypha-specific genes are not expressed. Moreover, Rca1 interaction with a putative transcriptional repressor further prevents the expression of these genes. Consequently, C. albicans grows under the yeast form. RCA1 deletion (B) leads to the downregulation of NCE103 and to a subsequent growth deficiency. Moreover, repression exercised by the interaction between Rca1 and the putative transcriptional repressor on hypha-specific genes is relieved, and thus C. albicans forms hyphae. The deregulation of cAMP/PKA/Efg1-dependent gene expression is responsible for FLC resistance, while the deregulation of Rca1/repressor-dependent genes expression is responsible for CAS resistance. When ppCO2 increases (C), Rca1 is inactive and NCE103 is no longer transcribed. However, the spontaneous conversion from CO2 into HCO3− is sufficient to increase the bicarbonate concentration within C. albicans cells. The high HCO3− concentration reaches a level that activates adenylyl cyclase (Cyr1). Cyr1 then converts ATP into cAMP, which, in turn, activates the protein kinase A (PKA). PKA activates the transcription factor Efg1, which induces the expression of hypha-specific genes. Moreover, Rca1 inactivation relieves its interaction with a transcriptional repressor, which further induces the expression of hypha-specific genes. This allows hyphal development.
